MNXR171484: reaction in the MetaNetX namespace

Reaction: L-lysyl(36)-[histone H3] + S-adenosyl-L-methionine = N(6)-methyl-L-lysyl(36)-[histone H3] + S-adenosyl-L-homocysteine
Not balanced or not checked.
Compounds:
- L-lysyl(36)-[histone H3] (MNXM1091314; rheaG:9785)
- S-adenosyl-L-methionine (MNXM1363767; chebi:59789), C15H23N6O5S, charge 1, SMILES C[S+](CC[C@H]([NH3+])C(=O)[O-])C[C@H]1O[C@@H](N2C=NC3=C2N=CN=C3N)[C@H](O)[C@@H]1O
- N(6)-methyl-L-lysyl(36)-[histone H3] (MNXM1091315; rheaG:9786)
- S-adenosyl-L-homocysteine (MNXM1102167; chebi:57856), C14H20N6O5S, charge 0, SMILES NC1=NC=NC2=C1N=CN2[C@@H]1O[C@H](CSCC[C@H]([NH3+])C(=O)[O-])[C@@H](O)[C@H]1O

The same reaction in each source database:
- Rhea 60312: L-lysyl(36)-[histone H3] + S-adenosyl-L-methionine = N(6)-methyl-L-lysyl(36)-[histone H3] + S-adenosyl-L-homocysteine + H(+)
